Non-canonical Wnt signaling pathways include the Wnt/Ca2+ pathway and PCP pathway
Targeting the Wnt Signaling Pathway in Liver Fibrosis for Drug Options: An Update. Kristina Duspara, et al. J Clin Transl Hepatol. 2021 Dec 28;9(6):960-971. PMC8666372, F2

In the Wnt/Ca2+signaling pathway, activated Dvl increases the concentration of cytoplasmatic Ca2+, leading to activation of the Ca2+-sensitive enzymes CamKII and PKC, and NF-κβ, resulting in transcriptional activation of target genes. In the PCP pathway, Wnt proteins activate Dvl, which activates Rac and Roc and subsequently activates ROK and JNK kinase. Dvl, Disheveled gene; CamKII, calmodulin kinase II protein-1; PKC, protein kinase C; PCP, planar cell polarity; JNK, Jun N-terminal kinase.
